Reaction: H(+) [side 1] + ADP [side 1] + dideoxy-dihydrostreptose [side 1] + phosphate [side 1] = ATP [side 1] + dideoxy-dihydrostreptose [side 2] + H2O [side 1]
Mass and charge balanced. Transport between compartments.

The same reaction in each source database:
- ModelSEED: H2O [inside] + ATP [inside] + dideoxy-dihydrostreptose [outside] = ADP [inside] + Phosphate [inside] + H+ [inside] + dideoxy-dihydrostreptose [inside]

Names: monosaccharide-transporting ATPase; 3.6.3.17-RXN.ce.metaexp.CPD-11898_CPD-11898; ATP phosphohydrolase (monosaccharide-importing)
EC numbers: 3.6.3.17 (Transferred entry: 7.5.2.8)
Source identifiers: ModelSEED rxn18384
MetaNetX MNXR174706
